Reaction: M_PPM_keto_mycolate__1_cyclopropanated_rings + alpha,alpha-trehalose 6-phosphate = M_trehalose_keto_mycolate_phosphate_1_cyclopropanated_rings + M_Polyprenyl_mannose
Not balanced or not checked.

The same reaction in each source database:
- ModelSEED: Trehalose 6-phosphate + M_PPM_keto_mycolate__1_cyclopropanated_rings = M_Polyprenyl_mannose + M_trehalose_keto_mycolate_phosphate_1_cyclopropanated_rings

Names: trehalose-monomycolate-synthesis; TMMS4; trehalose_monomycolate_synthesis

Source identifiers: ModelSEED rxn11367
MetaNetX MNXR136643
